Organism: Homo sapiens
Source: UniProt family, family

Members (3):
1. HS6ST1, HS6ST2, HS6ST3

Category: Sulfotransferase 6